Candidate Homo sapiens genes, from OCR of the figure and alias matching: PPCS, PPCDC, PPAT

Caption: Universal Pathway for the Biosynthesis of Coenzyme A and Associated DiseasesIn green are indicated genes encoding either cytosolic or mitochondrial isoforms. The mitochondrial isoforms are associated with neurodegeneration with brain iron accumulation (#234200, #615643). In gray are labeled genes predicted to have mostly a cytosolic localization (Reactome: PPCS). The asterisk (∗) indicates that the association with a disease was not reported elsewhere.
Paper: Mutations in PPCS, Encoding Phosphopantothenoylcysteine Synthetase, Cause Autosomal-Recessive Dilated Cardiomyopathy. Arcangela Iuso, et al. Am J Hum Genet. 2018 Jun 7;102(6):1018-1030. PMC5992122, F1
Pathway figure: Universal Pathway for the Biosynthesis of Coenzyme A and Associated DiseasesIn green are indicated genes encoding either cytosolic or mitochondrial isoforms
